Regulator: halothane
Type: chemical
Organism: Homo sapiens
Identifier: CHEBI:5615

Targets:
- halothane (chemical) up-regulates the activity of KCNK3 by chemical activation. PMID 20519544